Candidate Homo sapiens genes, from OCR of the figure and alias matching: TPO, MPL, GATA1, MYB, FLI1, GP9, RUNX1, NFE2, MYL9, MYH9, MYH10, TUBB1, CCND1, JAK2

Caption: Main molecular mechanisms affected in malignant megakaryopoiesis and platelet function defects. Schematic representation of (A) TPO/MPL signaling pathway together with (B) the most relevant transcriptional regulators of megakaryocyte commitment, differentiation, and maturation. GP2B (CD41) is a component of the GPIIb-IIIa glycoprotein complex. GP9 (CD42a), GP1BA (CD42b), and GP1BB (CD42c) are components of the GPIb-IX-V glycoprotein complex. HSC, hematopoietic stem cell; MEP, megakaryocyte-erythroid progenitor; MK, megakaryocyte.
Paper: Genomic landscape of megakaryopoiesis and platelet function defects. Elisa Bianchi, et al. Blood. 2016 Mar 10;127(10):1249-1259. PMC4841296, Figure 1
Pathway figure: Main molecular mechanisms affected in malignant megakaryopoiesis and platelet function defects
